MNXR108727: 2,3,4,5-tetrahydrodipicolinate:NAD+ 4-oxidoreductase

Reaction: NADH (MNXM10) + (2S,4S)-4-hydroxy-2,3,4,5-tetrahydrodipicolinate (MNXM1137652) + H(+) (MNXM1) = (S)-2,3,4,5-tetrahydrodipicolinate (MNXM480) + NAD(+) (MNXM8) + H2O (WATER)
Mass and charge balanced.
Compounds:
- NADH (MNXM10; chebi:57945), C21H27N7O14P2, charge -2, SMILES NC(=O)C1=CN([C@@H]2O[C@H](COP(=O)([O-])OP(=O)([O-])OC[C@H]3O[C@@H](N4C=NC5=C4N=CN=C5N)[C@H](O)[C@@H]3O)[C@@H](O)[C@H]2O)C=CC1
- (2S,4S)-4-hydroxy-2,3,4,5-tetrahydrodipicolinate (MNXM1137652; chebi:67139), C7H7NO5, charge -2, SMILES O=C([O-])C1=N[C@H](C(=O)[O-])C[C@H](O)C1
- H(+) (MNXM1; mnx:PROTON), H, charge 1, SMILES [H+]
- (S)-2,3,4,5-tetrahydrodipicolinate (MNXM480; chebi:16845), C7H7NO4, charge -2, SMILES O=C([O-])C1=N[C@H](C(=O)[O-])CCC1
- NAD(+) (MNXM8; chebi:57540), C21H26N7O14P2, charge -1, SMILES NC(=O)C1=CC=C[N+]([C@@H]2O[C@H](COP(=O)([O-])OP(=O)([O-])OC[C@H]3O[C@@H](N4C=NC5=C4N=CN=C5N)[C@H](O)[C@@H]3O)[C@@H](O)[C@H]2O)=C1
- H2O (WATER; mnx:WATER), H2O, charge 0, SMILES [H]O[H]
EC numbers: 1.17.1.8 (4-hydroxy-tetrahydrodipicolinate reductase)

The same reaction in each source database:
- KEGG R04198 (2,3,4,5-tetrahydrodipicolinate:NAD+ 4-oxidoreductase): 2,3,4,5-Tetrahydrodipicolinate + NAD+ + H2O <=> (2S,4S)-4-Hydroxy-2,3,4,5-tetrahydrodipicolinate + NADH + H+
- Rhea 35323: (S)-2,3,4,5-tetrahydrodipicolinate + NAD(+) + H2O = (2S,4S)-4-hydroxy-2,3,4,5-tetrahydrodipicolinate + NADH + H(+)
- ModelSEED rxn39451 (2,3,4,5-tetrahydrodipicolinate:NAD+ 4-oxidoreductase): H2O + NAD + tetrahydrodipicolinate = NADH + H+ + (2S,4S)-4-Hydroxy-2,3,4,5-tetrahydrodipicolinate
- VMH 4HTHDR: h + Nicotinamide adenine dinucleotide - reduced + 4-hydroxy-tetrahydrodipicolinate => Water + Nicotinamide adenine dinucleotide + 2,3,4,5-Tetrahydrodipicolinate
